Ligand: CXCL2
Organism: Homo sapiens
Protein name: C-X-C motif chemokine 2

Receptors in cell-cell communication lists:
- CXCR2 (C-X-C chemokine receptor type 2): listed by Baccin 2019 (via LIANA), CellCall (via LIANA), CellChatDB (via LIANA), CellChatDB v2, CellPhoneDB (via LIANA), CellPhoneDB v5, CellTalkDB, Cellinker (via LIANA), ConnectomeDB2025, Guide to Pharmacology (via LIANA), HPMR (via LIANA), ICELLNET (via LIANA), ICELLNET v2, Kirouac 2010 (via LIANA), LIANA consensus, LRdb, NicheNet v1, NicheNet v2, OmniPath ligrecextra, Pavlicev 2017, Qiao 2014, Ramilowski 2015, connectomeDB2020, iTALK; CXCL signalling; secreted signaling; KEGG: hsa04060; Signaling by Chemokines; ligand-receptor; Chemokine: CXC; secreted ligand; literature supported; stimulation; cytokine; PMID 24218476, 8702798, 22633458, 10699158, 9260277, 23904157, 8550564, 12964882, 1379593, 8940121, 16189514, 38309677, 10188995
- CXCR1 (C-X-C chemokine receptor type 1): listed by Baccin 2019 (via LIANA), CellCall (via LIANA), CellChatDB (via LIANA), CellChatDB v2, CellPhoneDB (via LIANA), CellTalkDB, Cellinker (via LIANA), ConnectomeDB2025, LIANA consensus, LRdb, NicheNet v1, NicheNet v2, OmniPath ligrecextra, Qiao 2014, Ramilowski 2015, connectomeDB2020, iTALK; CXCL signalling; secreted signaling; KEGG: hsa04060; secreted ligand; literature supported; stimulation; cytokine; PMID 12964882, 9260277, 23904157, 1379593, 8550564, 8702798, 8940121, 16189514, 10188995
- XCR1 (Chemokine XC receptor 1): listed by Baccin 2019 (via LIANA), CellCall (via LIANA), CellTalkDB, Cellinker (via LIANA), LIANA consensus, LRdb, NicheNet v1, NicheNet v2, OmniPath ligrecextra, Ramilowski 2015, connectomeDB2020, iTALK; secreted ligand; literature supported; stimulation; cytokine; PMID 10679309, 10518929
- ACKR1 (Atypical chemokine receptor 1): listed by Baccin 2019 (via LIANA), CellChatDB (via LIANA), CellChatDB v2, Cellinker (via LIANA), ConnectomeDB2025, ICELLNET (via LIANA), ICELLNET v2, LIANA consensus, NicheNet v2; CXCL signalling; secreted signaling; Chemokine: CXC; inferred from the human pair; PMID 26740381, 22633458, 30446388
- DPP4 (Dipeptidyl peptidase 4): listed by CellPhoneDB (via LIANA), CellPhoneDB v5, CellTalkDB, Cellinker (via LIANA), LIANA consensus, NicheNet v2, Qiao 2014; Signaling by Chemokines; ligand-receptor; PMID 24218476
- GRM7 (Metabotropic glutamate receptor 7): listed by CellTalkDB, LIANA consensus, LRdb, NicheNet v1, OmniPath ligrecextra; predicted; PMID 32196115
- MTNR1A (Melatonin receptor type 1A): listed by CellTalkDB, LIANA consensus, LRdb, NicheNet v1, OmniPath ligrecextra; predicted; PMID 32196115
- ADRA2A (Alpha-2A adrenergic receptor): listed by CellTalkDB, LRdb, NicheNet v1, OmniPath ligrecextra; predicted; PMID 32196115
- ACKR3 (Atypical chemokine receptor 3): listed by NicheNet v1; predicted
- ADORA1 (Adenosine receptor A1): listed by NicheNet v1; predicted
- ADORA3 (Adenosine receptor A3): listed by NicheNet v1; predicted
- ADRA2B (Alpha-2B adrenergic receptor): listed by NicheNet v1; predicted
- ADRA2C (Alpha-2C adrenergic receptor): listed by NicheNet v1; predicted
- AGTR2 (Type-2 angiotensin II receptor): listed by NicheNet v1; predicted
- APLNR (Apelin receptor): listed by NicheNet v1; predicted
- BDKRB1 (B1 bradykinin receptor): listed by NicheNet v1; predicted
- BDKRB2 (B2 bradykinin receptor): listed by NicheNet v1; predicted
- C3AR1 (C3a anaphylatoxin chemotactic receptor): listed by NicheNet v1; predicted
- C5AR1 (C5a anaphylatoxin chemotactic receptor 1): listed by NicheNet v1; predicted
- CASR (Extracellular calcium-sensing receptor): listed by NicheNet v1; predicted
- CCR1 (C-C chemokine receptor type 1): listed by NicheNet v1; predicted
- CCR10 (C-C chemokine receptor type 10): listed by NicheNet v1; predicted
- CCR2 (C-C chemokine receptor type 2): listed by NicheNet v1; predicted
- CCR3 (C-C chemokine receptor type 3): listed by NicheNet v1; predicted
- CCR4 (C-C chemokine receptor type 4): listed by NicheNet v1; predicted
- CCR5 (C-C chemokine receptor type 5): listed by NicheNet v1; predicted
- CCR6 (C-C chemokine receptor type 6): listed by NicheNet v1; predicted
- CCR7 (C-C chemokine receptor type 7): listed by NicheNet v1; predicted
- CCR8 (C-C chemokine receptor type 8): listed by NicheNet v1; predicted
- CCR9 (C-C chemokine receptor type 9): listed by NicheNet v1; predicted
- CHRM2 (Muscarinic acetylcholine receptor M2): listed by NicheNet v1; predicted
- CHRM4 (Muscarinic acetylcholine receptor M4): listed by NicheNet v1; predicted
- CNR1 (Cannabinoid receptor 1): listed by NicheNet v1; predicted
- CNR2 (Cannabinoid receptor 2): listed by NicheNet v1; predicted
- CXCR3 (C-X-C chemokine receptor type 3): listed by NicheNet v1; predicted
- CXCR4 (C-X-C chemokine receptor type 4): listed by NicheNet v1; predicted
- CXCR5 (C-X-C chemokine receptor type 5): listed by NicheNet v1; predicted
- CXCR6 (C-X-C chemokine receptor type 6): listed by NicheNet v1; predicted
- DRD2 (Dopamine receptor D2): listed by NicheNet v1; predicted
- DRD3 (Dopamine receptor D3): listed by NicheNet v1; predicted
- DRD4 (Dopamine receptor D4): listed by NicheNet v1; predicted
- FPR1 (N-formyl peptide receptor 1): listed by NicheNet v1; predicted
- FPR2 (N-formyl peptide receptor 2): listed by NicheNet v1; predicted
- GABBR1 (Gamma-aminobutyric acid type B receptor subunit 1): listed by NicheNet v1; predicted
- GABBR2 (Gamma-aminobutyric acid type B receptor subunit 2): listed by NicheNet v1; predicted
- GALR1 (Galanin receptor type 1): listed by NicheNet v1; predicted
- GALR2 (Galanin receptor type 2): listed by NicheNet v1; predicted
- GALR3 (Galanin receptor type 3): listed by NicheNet v1; predicted
- GPER1 (G protein-coupled estrogen receptor 1): listed by NicheNet v1; predicted
- GPR17 (Uracil nucleotide/cysteinyl leukotriene receptor): listed by NicheNet v1; predicted
- GPR18 (N-arachidonyl glycine receptor): listed by NicheNet v1; predicted
- GPR55 (G protein-coupled receptor 55): listed by NicheNet v1; predicted
- GRM2 (Metabotropic glutamate receptor 2): listed by NicheNet v1; predicted
- GRM3 (Metabotropic glutamate receptor 3): listed by NicheNet v1; predicted
- GRM4 (Metabotropic glutamate receptor 4): listed by NicheNet v1; predicted
- GRM6 (Metabotropic glutamate receptor 6): listed by NicheNet v1; predicted
- GRM8 (Metabotropic glutamate receptor 8): listed by NicheNet v1; predicted
- HCAR1 (Hydroxycarboxylic acid receptor 1): listed by NicheNet v1; predicted
- HCAR2 (Hydroxycarboxylic acid receptor 2): listed by NicheNet v1; predicted
- HCAR3 (Hydroxycarboxylic acid receptor 3): listed by NicheNet v1; predicted
- HRH3 (Histamine H3 receptor): listed by NicheNet v1; predicted
- HRH4 (Histamine H4 receptor): listed by NicheNet v1; predicted
- HTR1A (5-hydroxytryptamine receptor 1A): listed by NicheNet v1; predicted
- HTR1B (5-hydroxytryptamine receptor 1B): listed by NicheNet v1; predicted
- HTR1D (5-hydroxytryptamine receptor 1D): listed by NicheNet v1; predicted
- HTR1F (5-hydroxytryptamine receptor 1F): listed by NicheNet v1; predicted
- HTR5A (5-hydroxytryptamine receptor 5A): listed by NicheNet v1; predicted
- LPAR1 (Lysophosphatidic acid receptor 1): listed by NicheNet v1; predicted
- LPAR2 (Lysophosphatidic acid receptor 2): listed by NicheNet v1; predicted
- LPAR3 (Lysophosphatidic acid receptor 3): listed by NicheNet v1; predicted
- LPAR5 (Lysophosphatidic acid receptor 5): listed by NicheNet v1; predicted
- MCHR1 (Melanin-concentrating hormone receptor 1): listed by NicheNet v1; predicted
- MTNR1B (Melatonin receptor type 1B): listed by NicheNet v1; predicted
- NMUR1 (Neuromedin-U receptor 1): listed by NicheNet v1; predicted
- NMUR2 (Neuromedin-U receptor 2): listed by NicheNet v1; predicted
- NPBWR1 (Neuropeptides B/W receptor type 1): listed by NicheNet v1; predicted
- NPY1R (Neuropeptide Y receptor type 1): listed by NicheNet v1; predicted
- NPY2R (Neuropeptide Y receptor type 2): listed by NicheNet v1; predicted
- NPY4R (Neuropeptide Y receptor type 4): listed by NicheNet v1; predicted
- NPY5R (Neuropeptide Y receptor type 5): listed by NicheNet v1; predicted
- OPRD1 (Delta-type opioid receptor): listed by NicheNet v1; predicted
- OPRK1 (Kappa-type opioid receptor): listed by NicheNet v1; predicted
- OPRL1 (Nociceptin receptor): listed by NicheNet v1; predicted
- OPRM1 (Mu-type opioid receptor): listed by NicheNet v1; predicted
- OXGR1 (2-oxoglutarate receptor 1): listed by NicheNet v1; predicted
- P2RY12 (P2Y purinoceptor 12): listed by NicheNet v1; predicted
- P2RY13 (P2Y purinoceptor 13): listed by NicheNet v1; predicted
- P2RY14 (P2Y purinoceptor 14): listed by NicheNet v1; predicted
- P2RY4 (P2Y purinoceptor 4): listed by NicheNet v1; predicted
- PTGDR2 (Prostaglandin D2 receptor 2): listed by NicheNet v1; predicted
- PTGER3 (Prostaglandin E2 receptor EP3 subtype): listed by NicheNet v1; predicted
- RXFP3 (Relaxin-3 receptor 1): listed by NicheNet v1; predicted
- RXFP4 (Relaxin-3 receptor 2): listed by NicheNet v1; predicted
- S1PR1 (Sphingosine 1-phosphate receptor 1): listed by NicheNet v1; predicted
- S1PR2 (Sphingosine 1-phosphate receptor 2): listed by NicheNet v1; predicted
- S1PR3 (Sphingosine 1-phosphate receptor 3): listed by NicheNet v1; predicted
- S1PR4 (Sphingosine 1-phosphate receptor 4): listed by NicheNet v1; predicted
- S1PR5 (Sphingosine 1-phosphate receptor 5): listed by NicheNet v1; predicted
- SSTR1 (Somatostatin receptor type 1): listed by NicheNet v1; predicted
- SSTR2 (Somatostatin receptor type 2): listed by NicheNet v1; predicted
- SSTR3 (Somatostatin receptor type 3): listed by NicheNet v1; predicted
- SSTR4 (Somatostatin receptor type 4): listed by NicheNet v1; predicted
- SSTR5 (Somatostatin receptor type 5): listed by NicheNet v1; predicted
- SUCNR1 (Succinate receptor 1): listed by NicheNet v1; predicted
- TAS2R1 (Taste receptor type 2 member 1): listed by NicheNet v1; predicted
- TAS2R10 (Taste receptor type 2 member 10): listed by NicheNet v1; predicted
- TAS2R13 (Taste receptor type 2 member 13): listed by NicheNet v1; predicted
- TAS2R14 (Taste receptor type 2 member 14): listed by NicheNet v1; predicted
- TAS2R16 (Taste receptor type 2 member 16): listed by NicheNet v1; predicted
- TAS2R3 (Taste receptor type 2 member 3): listed by NicheNet v1; predicted
- TAS2R31 (Taste receptor type 2 member 31): listed by NicheNet v1; predicted
- TAS2R38 (Taste receptor type 2 member 38): listed by NicheNet v1; predicted
- TAS2R39 (Taste receptor type 2 member 39): listed by NicheNet v1; predicted
- TAS2R4 (Taste receptor type 2 member 4): listed by NicheNet v1; predicted
- TAS2R40 (Taste receptor type 2 member 40): listed by NicheNet v1; predicted
- TAS2R41 (Taste receptor type 2 member 41): listed by NicheNet v1; predicted
- TAS2R46 (Taste receptor type 2 member 46): listed by NicheNet v1; predicted
- TAS2R60 (Taste receptor type 2 member 60): listed by NicheNet v1; predicted
- TAS2R7 (Taste receptor type 2 member 7): listed by NicheNet v1; predicted